TSN: innate immunity interactions
Curated in InnateDB. Organism: Homo sapiens.

- GIT2 physically associates with TSN (physical association). coimmunoprecipitation, epithelial cell, embryonic kidney cell line, PMID 21988832